Up Regulation, SCD-1 leads to Increased, Triglyceride formation
Key event relationship 493, AOP-Wiki
Upstream event: Up Regulation, SCD-1
Downstream event: Increased, Triglyceride formation

Part of:
- NR1I3 (CAR) suppression leading to hepatic steatosis (AOP 58)
- NR1I2 (Pregnane X Receptor, PXR)  activation leading to hepatic steatosis (AOP 60)